MNXR121284: reaction in the MetaNetX namespace

Reaction: H(+) + ADP + 5'-phospho-ribonucleotide-[tRNAHis] = ATP + a 3'-half-tRNA molecule with a 5'-OH end
Mass and charge balanced.
Compounds:
- H(+) (MNXM1; mnx:PROTON), H, charge 1, SMILES [H+]
- ADP (MNXM40333; chebi:456216), C10H12N5O10P2, charge -3, SMILES NC1=NC=NC2=C1N=CN2[C@@H]1O[C@H](COP(=O)([O-])OP(=O)([O-])[O-])[C@@H](O)[C@H]1O
- 5'-phospho-ribonucleotide-[tRNAHis] (MNXM727580; metacycM:p-his-tRNAS), C5H7O10P2*2, charge -3, SMILES [*]OP(=O)([O-])O[C@H]1[C@@H](O)[C@H]([*])O[C@@H]1COP(=O)([O-])[O-]
- ATP (MNXM3; chebi:30616), C10H12N5O13P3, charge -4, SMILES NC1=NC=NC2=C1N=CN2[C@@H]1O[C@H](COP(=O)([O-])OP(=O)([O-])OP(=O)([O-])[O-])[C@@H](O)[C@H]1O
- a 3'-half-tRNA molecule with a 5'-OH end (MNXM729271; metacycM:Pre-tRNA-3-prime-half-molecules), C5H8O7P*2, charge -1, SMILES [*]OP(=O)([O-])O[C@H]1[C@@H](O)[C@H]([*])O[C@@H]1CO

The same reaction in each source database:
- MetaCyc RXN-17940: ATP + a 3'-half-tRNA molecule with a 5'-OH end => a 3' half-tRNA molecule with a phosphate on its 5' end + ADP + H+
